EC 2.1.1.76: quercetin 3-O-methyltransferase (BRENDA)
Reaction: S-adenosyl-L-methionine + 3,5,7,3',4'-pentahydroxyflavone = S-adenosyl-L-homocysteine + 3-methoxy-5,7,3',4'-tetrahydroxyflavone
Class: Transferases > Transferring one-carbon groups > Methyltransferases
Synonyms: 3-OMT, flavonoid 3-methyltransferase, flavonol 3-O-methyltransferase, MOMT3, quercetin 3-O-methyltransferase 1, S-adenosyl-L-methionine:quercetin 3-O-methyltransferase, trimethylfavonol 3'/5'-OMT
KEGG pathways: Biosynthesis of secondary metabolites; Flavone and flavonol biosynthesis
MetaCyc pathways: eupatolitin 3-O-glucoside biosynthesis; methylquercetin biosynthesis; phenylpropanoids methylation (ice plant); polymethylated kaempferol biosynthesis; polymethylated myricetin biosynthesis (tomato); polymethylated quercetin biosynthesis; quercetin sulfate biosynthesis; syringetin biosynthesis

Ibrahim, R.K.; De Luca, V. Polymethylated flavonol synthesis is catalysed by distinct O-methyltranferases (1982), Naturwissenschaften, 69, 41-42.
Organisms: Chrysosplenium americanum
Natural substrates and products: S-adenosyl-L-methionine + 3,5,7,3',4'-pentahydroxyflavone -> S-adenosyl-L-homocysteine + 3-methoxy-5,7,3',4'-tetrahydroxyflavone (involved in metabolism of secondary plant products, especially formation of lignin and detoxification of flavonoids; product: 3-O-methylquercetin)
Substrates and products: S-adenosyl-L-methionine + 3,5,7,3',4'-pentahydroxyflavone -> S-adenosyl-L-homocysteine + 3-methoxy-5,7,3',4'-tetrahydroxyflavone
Metals and ions: Mg2+ (required for activity)
KM: 0.0014 mM for quercetin; 0.07 mM for S-adenosyl-L-methionine
Molecular weight: 65000 Da (gel filtration)
pH optimum: 7.5-8.5
Purification: partially
Names used: S-adenosyl-L-methionine:quercetin 3-O-methyltransferase

De Luca, V.; Ibrahim, R.K. Enzymatic synthesis of polymethylated flavonols in Chrysosplenium americanum. I. Partial purification and some properties of S-adenosyl-L-methionine:flavonol 3-, 6-, 7-, and 4-O-methyltransferases (1985), Arch. Biochem. Biophys., 238, 596-605.
Organisms: Chrysosplenium americanum, Citrofortunella microcarpa
Protein: calamondin orange, synonym Citrofortunella mitis [Citrofortunella microcarpa]
Natural substrates and products: S-adenosyl-L-methionine + 3,5,7,3',4'-pentahydroxyflavone -> S-adenosyl-L-homocysteine + 3-methoxy-5,7,3',4'-tetrahydroxyflavone [Citrofortunella microcarpa]; S-adenosyl-L-methionine + 3,5,7,3',4'-pentahydroxyflavone -> S-adenosyl-L-homocysteine + 3-methoxy-5,7,3',4'-tetrahydroxyflavone (product: 3-O-methylquercetin) [Chrysosplenium americanum]
Substrates and products: S-adenosyl-L-methionine + 3,5,7,3',4'-pentahydroxyflavone -> S-adenosyl-L-homocysteine + 3-methoxy-5,7,3',4'-tetrahydroxyflavone [Chrysosplenium americanum]; S-adenosyl-L-methionine + 7-methylquercetin -> ? (i.e. rhamnetin, 30% of the activity with quercetin) [Chrysosplenium americanum]
Metals and ions: K+ (relative activity 115%) [Chrysosplenium americanum]; Mn2+ (relative activity 110%) [Chrysosplenium americanum]
Activators (+): 2-mercaptoethanol (relative activity 105%) [Chrysosplenium americanum]; iodoacetamide (relative activity 105%) [Chrysosplenium americanum]
Inhibitors (-): N-ethylmaleimide [Chrysosplenium americanum]; p-chloromercuribenzoate [Chrysosplenium americanum]
Specific activity: 53 pkat/mg [Chrysosplenium americanum]
Molecular weight: 57000 Da (gel filtration) [Chrysosplenium americanum]; 65000 Da (gel filtration) [Chrysosplenium americanum]
pH optimum: 7.8-8.2 [Chrysosplenium americanum]
pH range: 7.2-9.3 (about 50% of activity maximum at pH 7.2 and 9.3) [Chrysosplenium americanum]
Storage: -15°C, purified enzyme, 0.2 M potassium phosphate, pH 8.0, 20% glycerol, 5 mM dithiothreitol, stable for several months [Chrysosplenium americanum]; 4°C, partially purified enzyme loses 80% of its activity over a period of 4-6 weeks [Chrysosplenium americanum]
Purification: partially [Chrysosplenium americanum, Citrofortunella microcarpa]

De Luca, V.; Ibrahim, R.K. Enzymatic synthesis of polymethylated flavonols in Chrysosplenium americanum. II. Substrate interaction and product inhibition studies of flavonol 3-, 6-, and 4-O-methyltransferases (1985), Arch. Biochem. Biophys., 238, 606-618.
Organisms: Chrysosplenium americanum
Natural substrates and products: S-adenosyl-L-methionine + 3,5,7,3',4'-pentahydroxyflavone -> S-adenosyl-L-homocysteine + 3-methoxy-5,7,3',4'-tetrahydroxyflavone
Inhibitors (-): 3,6,7,3'-Tetramethylquercetagetin (noncompetitive inhibitor); 3-methylquercetin (noncompetitive inhibitor with respect to both S-adenosyl-L-methionine and quercetin); S-adenosyl-L-homocysteine (competitive inhibitor with respect to S-adenosyl-L-methionine)
Purification: partially

Khouri, H.E.; Ibrahim, R.K. Resolution of five position-specific flavonoid O-methyltransferases by fast protein liquid chromatofocusing (1987), J. Chromatogr., 407, 291-297.
Organisms: Chrysosplenium americanum
Protein: Schwein ex Hooker
Natural substrates and products: S-adenosyl-L-methionine + 3,5,7,3',4'-pentahydroxyflavone -> S-adenosyl-L-homocysteine + 3-methoxy-5,7,3',4'-tetrahydroxyflavone (enzymatic synthesis of polymethylated flavonol glucosides)
Substrates and products: S-adenosyl-L-methionine + 3,5,7,3',4'-pentahydroxyflavone -> S-adenosyl-L-homocysteine + 3-methoxy-5,7,3',4'-tetrahydroxyflavone
Source tissue: leaf

Muzac, I.; Wang, J.; Anzellotti, D.; Zhang, H.; Ibrahim, R.K. Functional expression of an Arabidopsis cDNA clone encoding a flavonol 3'-O-methyltransferase and characterization of the gene product (2000), Arch. Biochem. Biophys., 375, 385-388.
Organisms: Arabidopsis thaliana, Chrysosplenium americanum
Protein: OMT1 (Q9FK25) (OMT1 (Q9FK25): cDNA clone) [Arabidopsis thaliana]
Natural substrates and products: S-adenosyl-L-methionine + 3,5,7,3',4'-pentahydroxyflavone -> S-adenosyl-L-homocysteine + 3-methoxy-5,7,3',4'-tetrahydroxyflavone [Arabidopsis thaliana, Chrysosplenium americanum]; S-adenosyl-L-methionine + 3,5,7,3',4'-pentahydroxyflavone -> S-adenosyl-L-homocysteine + 3-methoxy-5,7,3',4'-tetrahydroxyflavone (involved in lignin biosynthesis) [Arabidopsis thaliana]
Substrates and products: S-adenosyl-L-methionine + 3,5,7,3',4'-pentahydroxyflavone -> S-adenosyl-L-homocysteine + 3-methoxy-5,7,3',4'-tetrahydroxyflavone (flavonol quercetin is the preferred substrate) [Arabidopsis thaliana]; S-adenosyl-L-methionine + myricetin -> S-adenosyl-L-homocysteine + ? [Arabidopsis thaliana]
Cloning: pET-19b vector, cDNA clone overexpressed in Escherichia coli BL21 [Arabidopsis thaliana]
Purification: recombinant protein, expressed in E. coli BL21 [Arabidopsis thaliana]
Names used: trimethylfavonol 3'/5'-OMT [Chrysosplenium americanum]

Huang, T.S.; Anzellotti, D.; Dedaldechamp, F.; Ibrahim, R.K. Partial purification, kinetic analysis, and amino acid sequence information of a flavonol 3-O-methyltransferase from Serratula tinctoria (2004), Plant Physiol., 134, 1366-1376.
Organisms: Serratula tinctoria
Reaction and mechanism: S-adenosyl-L-methionine + 3,5,7,3',4'-pentahydroxyflavone = S-adenosyl-L-homocysteine + 3-methoxy-5,7,3',4'-tetrahydroxyflavone (ordered sequential bi-bi mechanism)
Substrates and products: S-adenosyl-L-methionine + galangin -> S-adenosyl-L-homocysteine + ? (60% of the activity with quercetin); S-adenosyl-L-methionine + isorhamnetin -> S-adenosyl-L-homocysteine + ? (88% of the activity with quercetin); S-adenosyl-L-methionine + kaempferol -> S-adenosyl-L-homocysteine + 3-O-methyl-kaempferol (93% of the activity with quercetin); S-adenosyl-L-methionine + myricetin -> S-adenosyl-L-homocysteine + 3-O-methyl-myricetin (46% of the activity with quercetin); S-adenosyl-L-methionine + quercetin -> S-adenosyl-L-homocysteine + 3-O-methyl-quercetin; S-adenosyl-L-methionine + tamarixetin -> S-adenosyl-L-homocysteine + ? (85% of the activity with quercetin)
Inhibitors (-): p-chloromercuribenzoate (1 mM, complete inhibition)
KM: 0.007 mM for myricetin (30°C); 0.012 mM for quercetin (30°C); 0.013 mM for kaempferol (30°C); 0.045 mM for S-adenosyl-L-methionine (30°C)
Specific activity: 13.8 µmol/min/mg
Source tissue: leaf; root
Subunits: monomer (1 * 31000, SDS-PAGE)
Molecular weight: 31000 Da (1 * 31000, SDS-PAGE); 35000 Da (gel filtration)
pH optimum: 7.6
pI: 6 (chromatofocusing)
Purification: partial

Zhou, S.; Sauve, R.; Thannhauser, T.W. Proteome changes induced by aluminium stress in tomato roots (2009), J. Exp. Bot., 60, 1849-1857.
Organisms: Solanum lycopersicum
Protein: cultivar Money Maker
Expression: up-regulated (quercetin 3-O-methyltransferase is induced 1.3fold by aluminium stress (treatment with 0.02 mM AlK (SO4)2))
Source tissue: root

Schmidt, A.; Li, C.; Daniel Jones, A.; Pichersky, E. Characterization of a flavonol 3-O-methyltransferase in the trichomes of the wild tomato species Solanum habrochaites (2012), Planta, 236, 839-849.
Organisms: Solanum habrochaites
Natural substrates and products: the enzyme does not methylate 3',4',5'-O-trimethylmyricetin, 3,7,3',4'-O-methylquercetin, 3-methylquercetin, and 3,7,4'-O-trimethylkaempferol. The enzyme transfers a methyl group only to the 3-position hydroxyl
Substrates and products: S-adenosyl-L-methionine + 3',5'-O-dimethylmyricetin -> S-adenosyl-L-homocysteine + 3,3',5'-O-trimethylmyricetin (18% activity compared to myricetin); S-adenosyl-L-methionine + 3'-O-methylmyricetin -> S-adenosyl-L-homocysteine + 3,3'-O-dimethylmyricetin (64% activity compared to myricetin); S-adenosyl-L-methionine + 3'-O-methylmyricetin -> S-adenosyl-L-homocysteine + 3,3'-O-dimethylmyricetin (i.e. laricitrin, 43% activity compared to myricetin); S-adenosyl-L-methionine + 3-O-methylquercetin -> S-adenosyl-L-homocysteine + ? (3% activity compared to myricetin); S-adenosyl-L-methionine + 4'-O-methylkaempferol -> S-adenosyl-L-homocysteine + 3,4'-O-dimethylkaempferol (11% activity compared to myricetin); S-adenosyl-L-methionine + 7-O-methylmyricetin -> S-adenosyl-L-homocysteine + 3,7-O-dimethylquercetin (104% activity compared to myricetin); S-adenosyl-L-methionine + kaempferol -> S-adenosyl-L-homocysteine + 3-O-methylkaempferol (53% activity compared to myricetin); S-adenosyl-L-methionine + myricetin -> S-adenosyl-L-homocysteine + 3-O-methylmyricetin (100% activity); S-adenosyl-L-methionine + quercetin -> S-adenosyl-L-homocysteine + 3-O-methylquercetin (121% activity compared to myricetin)
Inhibitors (-): 3'-O-methylmyricetin (i.e. laricitrin, inhibitory at substrate concentrations above 0.025 mM)
KM: 0.00055 mM for myricetin (in 50 mM Tris-HCl (pH 7.5), at 22°C); 0.00207 mM for 3'-O-methylmyricetin (in 50 mM Tris-HCl (pH 7.5), at 22°C); 0.00998 mM for 7-O-methylmyricetin (in 50 mM Tris-HCl (pH 7.5), at 22°C); 0.01086 mM for S-adenosyl-L-methionine (in 50 mM Tris-HCl (pH 7.5), at 22°C)
kcat: 0.39 s-1 for 7-O-methylmyricetin (in 50 mM Tris-HCl (pH 7.5), at 22°C); 0.82 s-1 for myricetin (in 50 mM Tris-HCl (pH 7.5), at 22°C); 1.66 s-1 for 3'-O-methylmyricetin (in 50 mM Tris-HCl (pH 7.5), at 22°C); 2.94 s-1 for S-adenosyl-L-methionine (in 50 mM Tris-HCl (pH 7.5), at 22°C)
kcat/KM: 50 mM-1 s-1 for 7-O-methylmyricetin (in 50 mM Tris-HCl (pH 7.5), at 22°C); 290 mM-1 s-1 for S-adenosyl-L-methionine (in 50 mM Tris-HCl (pH 7.5), at 22°C); 930 mM-1 s-1 for 3'-O-methylmyricetin (in 50 mM Tris-HCl (pH 7.5), at 22°C); 1490 mM-1 s-1 for myricetin (in 50 mM Tris-HCl (pH 7.5), at 22°C)
Source tissue: trichome (glandular trichome)
Subunits: x * 40000, SDS-PAGE
Molecular weight: 40000 Da (x * 40000, SDS-PAGE)
Cloning: expressed in Escherichia coli
Purification: MonoQ column chromatography
Names used: 3-OMT; flavonol 3-O-methyltransferase; MOMT3

Liu, C.W.; Chang, T.S.; Hsu, Y.K.; Wang, A.Z.; Yen, H.C.; Wu, Y.P.; Wang, C.S.; Lai, C.C. Comparative proteomic analysis of early salt stress responsive proteins in roots and leaves of rice (2014), Proteomics, 14, 1759-1775.
Organisms: Oryza sativa
Protein: COMT (Q6ZD89)
Natural substrates and products: S-adenosyl-L-methionine + 3,5,7,3',4'-pentahydroxyflavone -> S-adenosyl-L-homocysteine + 3-methoxy-5,7,3',4'-tetrahydroxyflavone
Source tissue: leaf; root
Subunits: x * 40066, calculated from amino acid sequence
Molecular weight: 40066 Da (x * 40066, calculated from amino acid sequence)
pI: 5.4 (calculated from amino acid sequence)
Names used: quercetin 3-O-methyltransferase 1

Itoh, N.; Iwata, C.; Toda, H. Molecular cloning and characterization of a flavonoid-O-methyltransferase with broad substrate specificity and regioselectivity from Citrus depressa (2016), BMC Plant Biol., 16, 180 .
Organisms: Citrus depressa
Protein: A0A125T1T5
Natural substrates and products: 4 S-adenosyl-L-methionine + quercetin -> 4 S-adenosyl-L-homocysteine + 3,3',5,7-tetramethoxyquercetin (whole-cell biocatalysis using CdFOMT5 expressed in Escherichia coli cells is performed using quercetin as a substrate, and 3,3',5,7-tetramethylated quercetin is obtained as the final product)
Substrates and products: the flavonoid-O-methyltransferase from Citrus depressa has a broad substrate specificity and regioselectivity. Isozyme CdFOMT5 exhibits O-methyltransferase activity for quercetin, naringenin, (-)-epicatechin, and equol using S-adenosyl-L-methionine (SAM) as a methyl donor. The recombinant CdFOMT5 CdFOMT5 can catalyze the O-methylation of at least three hydroxyl groups of quercetin, and di- or tri-O-methylated quercetin products are obtained by this enzymatic reaction. CdFMOT5 prefers flavonol (3-hydroxyflavone) to other flavonoid structures. Thus, substrate structure, especially the C-ring in flavonoids, may strongly affect the substrate preference, including regioselectivity, of CdFOMT5; S-adenosyl-L-methionine + quercetin -> S-adenosyl-L-homocysteine + 3'-methoxyquercetin; S-adenosyl-L-methionine + quercetin -> S-adenosyl-L-homocysteine + 3-methoxyquercetin; S-adenosyl-L-methionine + quercetin -> S-adenosyl-L-homocysteine + 5-methoxyquercetin; S-adenosyl-L-methionine + quercetin -> S-adenosyl-L-homocysteine + 7-methoxyquercetin
Cofactors: S-adenosyl-L-methionine
Metals and ions: the enzyme is an Mg2+-independent O-methyltransferase
Source tissue: fruit; pericarp
Subunits: homodimer (2 * 42030, recombinant His6-tagged enzyme, sequence calculation, 2 * 42000, recombinant His6-tagged enzyme, SDS-PAGE)
Molecular weight: 88000 Da (recombinant His6-tagged enzyme, gel filtration)
pH optimum: 7 (recombinant enzyme)
pH range: 5.5-9 (recombinant enzyme, over 50% activity within this range)
Temperature optimum: 45 °C (recombinant enzyme)
pI: 5.79 (recombinant detagged enzyme, sequence calculation)
Cloning: gene FOMT5, DNA and amino acid sequence determination and analysis, sequence comparisons and phylogenetic analysis, recombinant expression of soluble homodimeric His6-tagged enzyme in Escherichia coli strain BL21(DE3)
Names used: CdFOMT5; flavonoid-O-methyltransferase; FOMT5; Mg2+-independent O-methyltransferase; see also EC 2.1.1.267